An enzyme class
Reactions measured:
- H2O + NADP+ + N5-(L-1-Carboxyethyl)-L-ornithine <-> Pyruvate + H+ + NADPH + L-Ornithine
- Pyruvate + H+ + L-Lysine + NADPH <-> H2O + NADP+ + N5-(L-1-Carboxyethyl)-L-lysine

EC 1.5.1.24, N5-(carboxyethyl)ornithine synthase (SABIO-RK enzyme)
Other names: N5-(L-1-carboxyethyl)-L-ornithine:NADP+ oxidoreductase (L-ornithine-forming); 5-N-(L-1-carboxyethyl)-L-ornithine:NADP+ oxidoreductase (L-ornithine-forming)
Class: Oxidoreductases > Acting on the CH-NH group of donors > With NAD(+) or NADP(+) as acceptor